Organism: Saccharomyces cerevisiae S288C
EC: 2.6.1.52

Function:
Catalyzes the reversible conversion of 3-phosphohydroxypyruvate to phosphoserine and of 3-hydroxy-2-oxo-4-phosphonooxybutanoate to phosphohydroxythreonine.

Reactions catalysed:
Phosphohydroxypyruvic acid + L-Glutamic acid => Oxoglutaric acid + DL-O-Phosphoserine

Enzyme or complex: phosphoserine transaminase (Phosphoserine aminotransferase, SER1, UniProt P33330)